Relations of Homo sapiens BANP in Comparative Toxicogenomics Database, through Pathway Commons

BANP is affected by 2-methylcholine [PMID 21179406]; Aroclor 1254 [PMID 16934159]; Arsenic [PMID 25304211]; N(alpha)-methyl-L-tryptophan [PMID 31054353]; Silver [PMID 26014281]; Zinc deficiency [PMID 18593933]; acrylamide [PMID 32763439]; aristolochic acid A [PMID 33212167]; benzo[a]pyrene [PMID 26238291, 27901495]; benzo[a]pyrene diol epoxide I [PMID 19150397]; bisphenol A [PMID 31601247]; cobalt dichloride [PMID 19320972, 19376846]; diazinon [PMID 22964155]; disodium selenite [PMID 18175754]; doxorubicin [PMID 29803840]; fonofos [PMID 22847954]; fulvestrant [PMID 31601247]; hydrogen peroxide [PMID 18951874]; lead(0) [PMID 31636367]; ozone [PMID 35430440]; parathion [PMID 22847954]; phenobarbital [PMID 19159669]; selenomethylselenocysteine [PMID 18514395]; sunitinib [PMID 31533062]; terbufos [PMID 22847954].
BANP is affected by valproic acid [PMID 22083351, 25979313]; vorinostat [PMID 22083351].